Automatic matches of the figure's words to Homo sapiens gene names (unchecked): CXCL10, CXCL11, CXCL12, CXCL13, CXCL14, CXCL9, PF4, CXCL1, CXCL2, CXCL3, CXCL5, CXCL6, CXCL8, PPBP, SEMA6A, GPR162, CCL5, IFIH1, TNF, CD4, IL17A

Caption: Illustration of the possible mechanisms of gastrointestinal. (GI) symptomatology caused by the influenza virus, through either direct or indirect means. (A) Direct Mechanisms of Inflammation: Influenza can disseminate to the GI tract through swallowing of respiratory secretions, hematogenous spread, or infected myeloid cell migration via the gut–lung axis. Once in the GI lumen, HA markers on the surface of IAV/IBV can bind to either α2,3- or α2,6-SA receptors on the surface of intestinal epithelial cells, while HEF markers on the surface of ICV can bind to 9-O-Ac receptors. This leads to viral replication and propagation of disease within the GI tract, causing inflammation and GI symptoms. (B) Indirect Mechanisms of Inflammation: During active influenza infection, a variety of effects take place involving the immune system. Influenza virus inhibits the release of SCFAs by gut microbes, encouraging enteric pathogen overgrowth leading to secondary enteric invasion with subsequent infection. The release of IFN-1s, pro-inflammatory markers such as RANTES, IP10, TLR-8, MyD88, MDA-5, and TNF-α, along with increased Th17 replication and subsequent interleukin production, promotes enteric tissue inflammation and apoptosis. Additionally, migratory CD4+ lymphocytes trigger increased apoptosis in CD3+, CD4+, CD8+, and CD19+ cells via the Fas-FasL pathway, which may lead to lymphocyte congestion within enteral tissue. The influx of immunomodulatory molecules, enterocyte inflammation and death, and lymphocyte congestion have the potential to dampen immune system functioning and lead to gut dysbiosis, causing enteral pathogenic invasion. Figures were created in https://www.biorender.com (accessed on 20 June 2025). IAV: Influenza A virus, IBV: Influenza B Virus, ICV: Influenza C Virus, SA: sialic acid, IFN-1: interferon-1, IL: interleukin, TLR: toll-like receptor, TNF: tissue necrosis factor
Paper: Gastrointestinal Infiltration in Influenza Virus Infection: Mechanisms and Clinical Insights. Aakriti Dua, et al. Viruses. 2025 Sep;17(9). PMC12474308, F1
Pathway figure: Illustration of the possible mechanisms of gastrointestinal
